Regulator: GUCY1A1
Type: protein
Organism: Homo sapiens
Identifier: Q02108
Protein name: Guanylate cyclase soluble subunit alpha-1

Targets:
1. GUCY1A1 is a component of GUCY1A3-B2 (complex). PMID 10977868
2. GUCY1A1 is a component of GUCY1A3-B3 (complex). PMID 10977868